Pathway: IMP biosynthesis via de novo pathway
Organism: Nitrosomonas eutropha (strain DSM 101675 / C91 / Nm57)

Class: Purine metabolism

Sub-pathway: 5-amino-1-(5-phospho-D-ribosyl)imidazole from N(2)-formyl-N(1)-(5-phospho-D-ribosyl)glycinamide
Step 2 of 2: Phosphoribosylformylglycinamidine cyclo-ligase, gene purM (Neut_2277), UniProt Q0ADT8, EC 6.3.3.1
  2-formamido-N(1)-(5-O-phospho-beta-D-ribosyl)acetamidine + ATP = 5-amino-1-(5-phospho-beta-D-ribosyl)imidazole + ADP + phosphate + H(+) [RHEA:23032]
  Location: Cytoplasm
  Evidence for the pathway: by sequence model
